3-Oxoglycyrrhetinate (cpd01886) in ModelSEED biochemistry

formula C30H43O4, charge -1, mass 467.0; SMILES CC1(C)C(=O)CC[C@]2(C)[C@H]3C(=O)C=C4[C@@H]5C[C@@](C)(C(=O)[O-])CC[C@]5(C)CC[C@@]4(C)[C@]3(C)CC[C@@H]12; InChIKey QGWDYPREORDRIT-LPXJIFNVSA-M

Synonyms: 3,11-dioxoolean-12-en-30-oate

KEGG C02943; MetaCyc 3-OXOGLYCYRRHETINATE; ChEBI 57760

Formed in:
- NADP + 3alpha-Hydroxyglycyrrhetinate <=> NADPH + H+ + 3-Oxoglycyrrhetinate (rxn02868, EC 1.1.1.230)
- NADP + Enoxolone <=> NADPH + H+ + 3-Oxoglycyrrhetinate (rxn23104, EC 1.1.1.-)
- NADP + 3-beta-hydroxyglycyrrhetinate <=> NADPH + H+ + 3-Oxoglycyrrhetinate (rxn40771, EC 1.1.1.393)